MNXR109457: chloroacetaldehyde:NAD+ oxidoreductase

Reaction: NADH + chloroacetate + 2 H(+) = chloroacetaldehyde + NAD(+) + H2O
Mass and charge balanced.
Compounds:
- NADH (MNXM10; chebi:57945), C21H27N7O14P2, charge -2, SMILES NC(=O)C1=CN([C@@H]2O[C@H](COP(=O)([O-])OP(=O)([O-])OC[C@H]3O[C@@H](N4C=NC5=C4N=CN=C5N)[C@H](O)[C@@H]3O)[C@@H](O)[C@H]2O)C=CC1
- chloroacetate (MNXM1468; chebi:23123), C2H2ClO2, charge -1, SMILES O=C([O-])CCl
- H(+) (MNXM1; mnx:PROTON), H, charge 1, SMILES [H+]
- chloroacetaldehyde (MNXM1816; chebi:27871), C2H3ClO, charge 0, SMILES O=CCCl
- NAD(+) (MNXM8; chebi:57540), C21H26N7O14P2, charge -1, SMILES NC(=O)C1=CC=C[N+]([C@@H]2O[C@H](COP(=O)([O-])OP(=O)([O-])OC[C@H]3O[C@@H](N4C=NC5=C4N=CN=C5N)[C@H](O)[C@@H]3O)[C@@H](O)[C@H]2O)=C1
- H2O (WATER; mnx:WATER), H2O, charge 0, SMILES [H]O[H]
EC numbers: 1.2.1.-; 1.2.1.3 (aldehyde dehydrogenase (NAD(+))); 1.2.1.4 (aldehyde dehydrogenase (NADP(+)))

The same reaction in each source database:
- KEGG R05286 (chloroacetaldehyde:NAD+ oxidoreductase): Chloroacetaldehyde + NAD+ + H2O <=> Chloroacetic acid + NADH + H+
- MetaCyc ALDXANAU-RXN: chloroacetaldehyde + H2O + NAD+ <=> 2 H+ + 2-chloroacetate + NADH
- Rhea 30047: chloroacetaldehyde + NAD(+) + H2O = chloroacetate + NADH + 2 H(+)
- SABIO-RK 4895: NAD+ + H2O + Chloroacetaldehyde = NADH + H+ + Chloroacetic acid
- ModelSEED rxn03598 (Chloroacetaldehyde:NAD+ oxidoreductase; R05286): H2O + NAD + 2-Chloroethanal = NADH + 2 H+ + Chloroacetic acid
